Plausible biosynthetic pathway of firmibasiol (2)
Two New Terpenes Isolated from Dictyostelium Cellular Slime Molds. Hitomi Sasaki, et al. Molecules. 2020 Jun;25(12):2895. PMC7356884, Scheme 2

The plausible biosynthetic pathway of firmibasiol (2).
